17-(4-hydroxyphenyl)heptadecanoate (cpd33328) in ModelSEED biochemistry

formula C23H37O3, charge -1, mass 361.543; SMILES O=C([O-])CCCCCCCCCCCCCCCCc1ccc(O)cc1; InChIKey KGNHPHVILCBASG-UHFFFAOYSA-M

MetaCyc CPD-18623; ChEBI 91233

Formed in:
- H2O + 4-hydroxyphenylheptadecanoyl-PKS15 <=> H+ + ACP + 17-(4-hydroxyphenyl)heptadecanoate (rxn46834)
Consumed in:
- ATP + H+ + 17-(4-hydroxyphenyl)heptadecanoate <=> PPi + 17-(4-hydroxyphenyl)heptadecanoyl adenylate (rxn40956)
- ATP + ACP + 17-(4-hydroxyphenyl)heptadecanoate <=> PPi + AMP + 17-4-hydroxyphenylheptadecanoyl-PpsAE (rxn48298)
- ATP + 17-(4-hydroxyphenyl)heptadecanoate + holo-[(phenol)carboxyphthiodiolenone synthase] <=> PPi + AMP + 17-(4-hydroxyphenyl)heptadecanoyl-[(phenol)carboxyphthiodiolenone synthase] (rxn53953)